OxyB, Cytochrome P450 (MITE MITE0000041; uniprot UPI00021436EF, genpept AEI58869.1)

Organism: Amycolatopsis orientalis HCCB10007 (ATCC43491)
Cluster: vancomycin (MIBiG BGC0000455)
Cofactors: Heme, Fe

Reaction 1: cyclization, oxidation. Introduces the first biaryl-ether crosslink between hpg4 and bht6 in the vancomycin and balhimycin precursors. Reaction occurs while the backbone precursor is bound to the PCP domain of module 6 or 7. The link to the PCP domain is required for the reaction.
  CN[C@H](CC(C)C)C(=O)N[C@@H](C(=O)N[C@@H](CC(N)=O)C(=O)N[C@@H](C(=O)N[C@@H](C(=O)N[C@H](C(=O)SCCNC(=O)CCNC(=O)[C@H](O)C(C)(C)COP(=O)(O)O)[C@@H](O)c1ccc(O)cc1)c1ccc(O)cc1)c1ccc(O)cc1)[C@@H](O)c1ccc(O)cc1 => CN[C@H](CC(C)C)C(=O)N[C@@H](C(=O)N[C@@H](CC(N)=O)C(=O)N[C@H]1C(=O)N[C@H](c2ccc(O)cc2)C(=O)N[C@H](C(=O)SCCNC(=O)CCNC(=O)[C@H](O)C(C)(C)COP(=O)(O)O)[C@@H](O)c2ccc(cc2)Oc2cc1ccc2O)[C@@H](O)c1ccc(O)cc1 [intermediate]
  reaction SMARTS: [#6:23]-[#7:24]-[#6@H:25](-[#6:26]-[#6:27](-[#6:28])-[#6:29])-[#6:30](=[O:31])-[#7:32]-[#6@H:33](-[#6@@H:84](-[#8:85])-[c:81]1[c:80][c:79][c:78](-[#8:87])[c:83][c:82]1)-[#6:34](=[O:35])-[#7:36]-[#6@@H:37](-[#6:38]-[#6:39](-[#7:40])=[O:41])-[#6:42](=[O:43])-[#7:44]-[#6@@H:45](-[#6:46](=[O:47])-[#7:48]-[#6@@H:49](-[#6:50](=[O:51])-[#7:52]-[#6@@H:53](-[#6@@H:63](-[#8:64])-[c:65]1[c:66][c:67][c:68](-[#8:86])[c:69][c:70]1)-[#6:54](=[O:55])-[#16:21]-[#6:20]-[#6:19]-[#7:18]-[#6:16](=[O:17])-[#6:15]-[#6:14]-[#7:13]-[#6:11](=[O:12])-[#6@H:10](-[#8:22])[C:2]([#6:1])([#6:3])[#6:4]-[#8:5][P:6]([#8:8])([#8:9])=[O:7])-[c:58]1[c:57][c:56][c:61](-[#8:62])[c:60][c:59]1)-[c:73]1[c:72][c:71][c:76](-[#8:77])[c:75][c:74]1>>[#6:23]-[#7:24]-[#6@H:25](-[#6:26]-[#6:27](-[#6:29])-[#6:28])-[#6:30](=[O:31])-[#7:32]-[#6@H:33](-[#6@@H:84](-[#8:85])-[c:81]1[c:82][c:83][c:78](-[#8:87])[c:79][c:80]1)-[#6:34](=[O:35])-[#7:36]-[#6@@H:37](-[#6:38]-[#6:39](-[#7:40])=[O:41])-[#6:42](=[O:43])-[#7:44]-[#6@@H:45]-1-[c:73]2[c:72][c:71][c:76](-[#8:77])[c:75](-[#8:86]-[c:68]3[c:69][c:70][c:65]([c:66][c:67]3)-[#6@H:63](-[#8:64])-[#6@H:53](-[#7:52]-[#6:50](=[O:51])-[#6@H:49](-[#7:48]-[#6:46]-1=[O:47])-[c:58]1[c:59][c:60][c:61](-[#8:62])[c:56][c:57]1)-[#6:54](=[O:55])-[#16:21]-[#6:20]-[#6:19]-[#7:18]-[#6:16](=[O:17])-[#6:15]-[#6:14]-[#7:13]-[#6:11](=[O:12])-[#6@H:10](-[#8:22])[C:2]([#6:3])([#6:1])[#6:4]-[#8:5][P:6]([#8:9])([#8:8])=[O:7])[c:74]2
  evidence: In vitro assay; doi:10.1002/ANIE.200461278, doi:10.1021/ja071038f
Reaction 2: cyclization. The reaction probably occurs on the PCP bound precursor.
  CC(C)CC(N)C(=O)NC(C(=O)NC(CC(N)=O)C(=O)NC(C(=O)NC(C(=O)NC(C(=O)O)C(O)c1ccc(O)c(Cl)c1)c1ccc(O)cc1)c1ccc(O)cc1)C(O)c1ccc(O)c(Cl)c1 => CC(C)CC(N)C(=O)NC(C(=O)NC(CC(N)=O)C(=O)NC1C(=O)NC(c2ccc(O)cc2)C(=O)NC(C(=O)O)C(O)c2ccc(c(Cl)c2)Oc2cc1ccc2O)C(O)c1ccc(O)c(Cl)c1 (The reaction might be less specific than depicted in the reaction SMARTS. There is no detailed study on the specificity so far. Furthermore, the substrate probably needs to be bound to a PCP domain in order to be recognized.) [intermediate]
  reaction SMARTS: [#6:1]-[#6:2](-[#6:67])-[#6:3]-[#6:4](-[#7:66])-[#6:5](=[#8:65])-[#7:6]-[#6:7](-[#6:55](-[#8:64])-[#6:56]1:[#6:63]:[#6:62]:[#6:60](-[#8:61]):[#6:58](-[Cl:59]):[#6:57]:1)-[#6:8](=[#8:54])-[#7:9]-[#6:10](-[#6:50]-[#6:51](-[#7:53])=[#8:52])-[#6:11](=[#8:49])-[#7:12]-[#6:13](-[#6:21](=[#8:48])-[#7:22]-[#6:23](-[#6:31](=[#8:47])-[#7:32]-[#6:33](-[#6:37](-[#8:46])-[#6:38]1:[#6:45]:[#6:44]:[#6:42](-[#8:43]):[#6:40](-[Cl:41]):[#6:39]:1)-[#6:34](-[#8:36])=[#8:35])-[#6:24]1:[#6:30]:[#6:29]:[#6:27](-[#8:28]):[#6:26]:[#6:25]:1)-[#6:14]1:[#6:20]:[#6:19]:[#6:17](-[#8:18]):[#6:16]:[#6:15]:1>>[#6:1]-[#6:2](-[#6:67])-[#6:3]-[#6:4](-[#7:66])-[#6:5](=[#8:65])-[#7:6]-[#6:7](-[#6:55](-[#8:64])-[#6:56]1:[#6:63]:[#6:62]:[#6:60](-[#8:61]):[#6:58](-[Cl:59]):[#6:57]:1)-[#6:8](=[#8:54])-[#7:9]-[#6:10](-[#6:50]-[#6:51](-[#7:53])=[#8:52])-[#6:11](=[#8:49])-[#7:12]-[#6:13]1-[#6:21](=[#8:48])-[#7:22]-[#6:23](-[#6:24]2:[#6:25]:[#6:26]:[#6:27](-[#8:28]):[#6:29]:[#6:30]:2)-[#6:31](=[#8:47])-[#7:32]-[#6:33](-[#6:34](-[#8:36])=[#8:35])-[#6:37](-[#8:46])-[#6:38]2:[#6:45]:[#6:44]:[#6:42](:[#6:40](-[Cl:41]):[#6:39]:2)-[#8:43]-[#6:16]2:[#6:17](:[#6:19]:[#6:20]:[#6:14]-1:[#6:15]:2)-[#8:18]
  evidence: Knock-out studies; doi:10.1002/1521-3773(20011217)40:24<4688::AID-ANIE4688>3.0.CO;2-M, doi:10.1016/j.jbiotec.2006.04.009

References: doi:10.1016/j.jbiotec.2006.04.009, doi:10.1128/AAC.43.7.1565, doi:10.1002/1521-3773(20011217)40:24<4688::AID-ANIE4688>3.0.CO;2-M, doi:10.1021/ja071038f, doi:10.1002/ANIE.200461278